Reaction: Enzyme-NADPH complex (MNXM1100141) = MICAL-MO (MNXM1137321) + NADPH (MNXM738702)
Not balanced or not checked.
Compounds:
- Enzyme-NADPH complex (MNXM1100141; sabiorkM:30955)
- MICAL-MO (MNXM1137321; sabiorkM:31678)
- NADPH (MNXM738702; chebi:57783), C21H26N7O17P3, charge -4, SMILES NC(=O)C1=CN([C@@H]2O[C@H](COP(=O)([O-])OP(=O)([O-])OC[C@H]3O[C@@H](N4C=NC5=C4N=CN=C5N)[C@H](OP(=O)([O-])[O-])[C@@H]3O)[C@@H](O)[C@H]2O)C=CC1

The same reaction in each source database:
- SABIO-RK: NADPH + MICAL-MO = Enzyme-NADPH complex

Names: F-actin monooxygenase
EC numbers: 1.14.13.225 (F-actin monooxygenase)
Source identifiers: SABIO-RK 15538
MetaNetX MNXR194970
